Organism: Bradyrhizobium sp. (strain BTAi1 / ATCC BAA-1182)

Member: Cobyric acid synthase, gene cobQ (BBta_3138), UniProt A5EGF9
  Function: Catalyzes amidations at positions B, D, E, and G on adenosylcobyrinic A,C-diamide. NH(2) groups are provided by glutamine, and one molecule of ATP is hydrogenolyzed for each amidation.
  Evidence for the pathway: by sequence model

Sub-pathway: cob(II)yrinate a,c-diamide from sirohydrochlorin (anaerobic route)
Step 6 of 10: Cobalt-precorrin-5B C(1)-methyltransferase, gene cbiD (BBta_3153), UniProt A5EGH4, EC 2.1.1.195
  Co-precorrin-5B + S-adenosyl-L-methionine = Co-precorrin-6A + S-adenosyl-L-homocysteine [RHEA:26285]
  Evidence for the pathway: by sequence model

Pathway: adenosylcobalamin biosynthesis (cofactor biosynthesis) in Bradyrhizobium sp. (strain BTAi1 / ATCC BAA-1182).
